Pathway figure: Phytochemical studies on traditional herbal medicines based on the ethnopharmacological information obtained by field studies
Paper: Phytochemical studies on traditional herbal medicines based on the ethnopharmacological information obtained by field studies. Naonobu Tanaka, et al. J Nat Med. 2021;75(4):762-783. PMC8397699, SF2

Caption: Possible biosynthetic pathway of paeobrin (87), hydroxypaeobrinone, and lactiflorin from paeoniflorin
